WDR43: innate immunity interactions
Curated in InnateDB. Organism: Homo sapiens.

RNF2 (RING1B) physically associates with WDR43 (physical association). anti bait coimmunoprecipitation, epithelial cell, prostate gland, PMID 24457600